# SH3BGR
Organism: Homo sapiens
Source: UniProt family, family

Members (4):
SH3BGR, SH3BGRL, SH3BGRL2, SH3BGRL3